# Dimefox
KEGG compound C18980

[Properties]
* Formula: C4H12FN2OP
* Exact mass: 154.0671
* Mol weight: 154.12

[Classification]
* Pesticides > Obsolete pesticides > Insecticides > Organophosphorus insecticides

[Cross-references]
* CAS: 115-26-4
* PubChem: 124489652
* ChEBI: 82119
